EC 2.6.1.42: branched-chain-amino-acid transaminase (BRENDA) (part 11 of 12)
Reaction: L-leucine + 2-oxoglutarate = 4-methyl-2-oxopentanoate + L-glutamate

Protein in Salmonella enterica subsp. enterica serovar Typhimurium: studied in [Lipscomb 1974, Feild 1989]
Natural substrates and products in Salmonella enterica subsp. enterica serovar Typhimurium: L-isoleucine + 2-oxoglutarate <=> 3-methyl-2-oxopentanoate + L-glutamate (biosynthesis of L-isoleucine) [Feild 1989]; L-leucine + 2-oxoglutarate <=> 4-methyl-2-oxopentanoate + L-glutamate (biosynthesis of L-leucine) [Feild 1989]; L-valine + 2-oxoglutarate <=> 3-methyl-2-oxobutanoate + L-glutamate (biosynthesis of L-valine) [Feild 1989]
Cofactors in Salmonella enterica subsp. enterica serovar Typhimurium: pyridoxal 5'-phosphate [Feild 1989]
Inhibitors (-) in Salmonella enterica subsp. enterica serovar Typhimurium: p-mercuribenzoate [Lipscomb 1974]
Subunits in Salmonella enterica subsp. enterica serovar Typhimurium: hexamer (6 * 31500, SDS-PAGE) [Lipscomb 1974]; hexamer (6 * 33920, calculated from amino acid sequence) [Feild 1989]
Molecular weight in Salmonella enterica subsp. enterica serovar Typhimurium: 31500 Da (6 * 31500, SDS-PAGE) [Lipscomb 1974]; 183000 Da (sedimentation equilibrium ultracentrifugation) [Lipscomb 1974]; 33920 Da (6 * 33920, calculated from amino acid sequence) [Feild 1989]; 204900 Da (calculated from amino acid sequence) [Feild 1989]
Crystal structure in Salmonella enterica subsp. enterica serovar Typhimurium: crystallized from recombinant Escherichia coli [Feild 1989]
Cloning in Salmonella enterica subsp. enterica serovar Typhimurium: ilvGEDAY gene cluster expressed in Escherichia coli JA199 [Feild 1989]
Names used in Salmonella enterica subsp. enterica serovar Typhimurium: EC 2.6.1.6 (related) [Lipscomb 1974]

Protein in Nicotiana benthamiana: BCAT (B6RFK8) [Gao 2009]
Natural substrates and products in Nicotiana benthamiana: L-isoleucine + 2-oxoglutarate -> 3-methyl-2-oxopentanoate + L-glutamate [Gao 2009]; L-leucine + 2-oxoglutarate -> 2-oxoisohexanoate + L-glutamate [Gao 2009]; L-valine + 2-oxoglutarate -> 3-methyl-2-oxobutanoate + L-glutamate [Gao 2009]
Cofactors in Nicotiana benthamiana: pyridoxal 5'-phosphate [Gao 2009]
Function in Nicotiana benthamiana: malfunction (virus-induced gene silencing of BCAT results in abnormal leaf development and loss of apical dominance, suppressed expression of BCAT causes changes in various endogenous hormones and abnormal plant development that can be correlated with transcriptional induction of the KNOX genes, NTH15 and NTH23) [Gao 2009]
Localisation in Nicotiana benthamiana: chloroplast [Gao 2009]
Source tissue in Nicotiana benthamiana: flower (highest levels of BCAT transcripts are found in open flowers) [Gao 2009]; leaf (highest levels of BCAT transcripts are found in young leaves) [Gao 2009]; root [Gao 2009]; seedling [Gao 2009]; stem [Gao 2009]
Molecular weight in Nicotiana benthamiana: 45280 Da (calculated from amino acid sequence) [Gao 2009]
Cloning in Nicotiana benthamiana: expressed in Saccharomyces cerevisiae [Gao 2009]
Names used in Nicotiana benthamiana: branched-chain aminotransferase [Gao 2009]

Protein in Entodinium sp.: studied in [Wakita 1975]
Natural substrates and products in Entodinium sp.: L-isoleucine + 2-oxoglutarate <=> 3-methyl-2-oxopentanoate + L-glutamate [Wakita 1975]; L-leucine + 2-oxoglutarate <=> 4-methyl-2-oxopentanoate + L-glutamate [Wakita 1975]; L-valine + 2-oxoglutarate <=> 3-methyl-2-oxobutanoate + L-glutamate [Wakita 1975]
Cofactors in Entodinium sp.: pyridoxal 5'-phosphate [Wakita 1975]
Inhibitors (-) in Entodinium sp.: HgCl2 [Wakita 1975]; p-chloromercuribenzoate [Wakita 1975]
KM in Entodinium sp.: 0.29 mM for L-valine [Wakita 1975]; 0.79 mM for L-leucine [Wakita 1975]; 0.9 mM for L-isoleucine [Wakita 1975]; 1.66 mM for L-leucine (no further commentaries on experimental conditions) [Wakita 1975]
Molecular weight in Entodinium sp.: 34000 Da (gel filtration) [Wakita 1975]
pH optimum in Entodinium sp.: 6 [Wakita 1975]
Purification in Entodinium sp.: partially [Wakita 1975]

Protein in Mycolicibacterium smegmatis: ilvE (A0R066) [Castell 2010]
Substrates and products in Mycolicibacterium smegmatis: L-isoleucine + 2-oxoglutarate <=> 3-methyl-2-oxopentanoic acid + L-glutamate [Castell 2010]; L-leucine + 2-oxoglutarate <=> 4-methyl-2-oxopentanoic acid + L-glutamate [Castell 2010]; L-valine + 2-oxoglutarate <=> 3-methyl-2-oxobutanoic acid + L-glutamate [Castell 2010]
Cofactors in Mycolicibacterium smegmatis: pyridoxal 5'-phosphate [Castell 2010]
Inhibitors (-) in Mycolicibacterium smegmatis: O-Benzylhydroxylamine [Castell 2010]
IC50 in Mycolicibacterium smegmatis: 0.042 mM for O-Benzylhydroxylamine (pH 7.5, 37°C) [Castell 2010]
Subunits in Mycolicibacterium smegmatis: homodimer [Castell 2010]
Crystal structure in Mycolicibacterium smegmatis: hanging drop method, ammonium sulfate, PEG 3350 [Castell 2010]
Cloning in Mycolicibacterium smegmatis: His-tagged protein expressed in Escherichia coli BL21AI [Castell 2010]
Purification in Mycolicibacterium smegmatis: immobilized metal ion affinity chromatography (Ni2+), gel filtration [Castell 2010]
Names used in Mycolicibacterium smegmatis: branched-chain aminotransferase [Castell 2010]

Protein in Mycobacterium tuberculosis ATCC 25618: ilvE (P9WQ75) [Bezsudnova 2017, Amorim Franco 2016]
Natural substrates and products in Mycobacterium tuberculosis ATCC 25618: L-isoleucine + 2-oxoglutarate <=> 3-methyl-2-oxopentanoate + L-glutamate [Amorim Franco 2016]; L-leucine + 2-oxoglutarate <=> 4-methyl-2-oxopentanoate + L-glutamate [Amorim Franco 2016]
Substrates and products in Mycobacterium tuberculosis ATCC 25618: 3-methyl-2-oxobutanoate + L-glutamate <=> L-valine + 2-oxoglutarate [Bezsudnova 2017]; L-isoleucine + 2-oxoglutarate <=> 3-methyl-2-oxopentanoate + L-glutamate (high activity) [Bezsudnova 2017]; L-leucine + 2-oxoglutarate <=> 4-methyl-2-oxopentanoate + L-glutamate [Bezsudnova 2017]; L-valine + 2-oxoglutarate <=> 3-methyl-2-oxobutanoate + L-glutamate [Bezsudnova 2017]; the substrate preference of 2-oxoacids is 3-methyl-2-oxovalerate > 4-methyl-2-oxovalerate > 2-oxoisovalerate >> beta-phenylpyruvate > 4-methylthio-2-oxobutyrate, and for amino acids it is L-Ile = L-Leu = L-Val > L-Phe [Bezsudnova 2017]; L-glutamate + 2-oxoglutarate <=> 2-oxoglutarate + L-glutamate [Amorim Franco 2016]; L-phenylalanine + 2-oxoglutarate <=> phenylpyruvate + L-glutamate [Amorim Franco 2016]; a broad substrate specificity is displayed by MtIlvE. But the enzyme is extremely specific for L-glutamate as the amino donor in the direction of branched-chain amino acid synthesis, and L-aspartate has no activity with the enzyme. 2-Oxo-phenylpyruvate is a 20fold poorer substrate, as is 2-oxo-3-methylthiobutyrate, which exhibits a very high Km value but a very robust V value, equivalent to those of the best branched-chain 2-oxo acid substrates [Amorim Franco 2016]

Protein in Candida maltosa: studied in [Bode 1988]
Natural substrates and products in Candida maltosa: L-isoleucine + 2-oxoglutarate <=> 3-methyl-2-oxopentanoate + L-glutamate [Bode 1988]; L-leucine + 2-oxoglutarate <=> 4-methyl-2-oxopentanoate + L-glutamate (biosynthesis of branched-chain amino acids) [Bode 1988]
Substrates and products in Candida maltosa: L-leucine + 2-oxoglutarate <=> 4-methyl-2-oxopentanoate + L-glutamate [Bode 1988]; L-valine + 2-oxoglutarate <=> 3-methyl-2-oxobutanoate + L-glutamate [Bode 1988]
Localisation in Candida maltosa: cytoplasm [Bode 1988]
Molecular weight in Candida maltosa: 93000 Da (both isoenzymes, gel filtration) [Bode 1988]
pH optimum in Candida maltosa: 8.3 (isoenzyme AT-II) [Bode 1988]; 8.6 (isoenzyme AT-I) [Bode 1988]
Purification in Candida maltosa: 2 isoenzymes, AT-I and AT-II [Bode 1988]

Protein in Escherichia coli W3110 / ATCC 27325: studied in [Inoue 1988, Kagamiyama 2000]
Natural substrates and products in Escherichia coli W3110 / ATCC 27325: L-isoleucine + 2-oxoglutarate <=> 3-methyl-2-oxopentanoate + L-glutamate [Inoue 1988]; L-leucine + 2-oxoglutarate <=> 4-methyl-2-oxopentanoate + L-glutamate [Inoue 1988]; L-leucine + 2-oxoglutarate <=> 4-methyl-2-oxopentanoate + L-glutamate (last step in the biosynthesis of the branched-chain amino acids L-isoleucine, L-valine and L-leucine) [Kagamiyama 2000]
Substrates and products in Escherichia coli W3110 / ATCC 27325: L-methionine + 2-oxoglutarate -> 4-methylsulfanyl-2-oxobutanoate + L-glutamate [Inoue 1988]; L-phenylalanine + 2-oxoglutarate <=> phenylpyruvate + L-glutamate [Inoue 1988, Kagamiyama 2000]; L-tyrosine + 2-oxoglutarate <=> p-hydroxyphenylpyruvate + L-glutamate [Inoue 1988]; L-leucine + 2-oxoglutarate <=> 4-methyl-2-oxopentanoate + L-glutamate [Kagamiyama 2000]; L-tyrosine + 2-oxoglutarate -> p-hydroxyphenylpyruvate + L-glutamate [Kagamiyama 2000]; no activity towards L-aspartate [Kagamiyama 2000]

Protein in Helicobacter pylori NCTC 11637: Q0E9S8 [Saito 2007]
Substrates and products in Helicobacter pylori NCTC 11637: L-aspartate + 2-oxoglutarate -> oxaloacetate + L-glutamate (product: 1.7% of the activity with L-isoleucine) [Saito 2007]; L-isoleucine + 2-oxoglutarate -> 3-methyl-2-oxopentanoate + L-glutamate [Saito 2007]; L-leucine + 2-oxoglutarate -> 4-methyl-2-oxopentanoate + L-glutamate [Saito 2007]; L-leucine + 2-oxoglutarate -> 4-methyl-2-oxopentanoate + L-glutamate (product: 70.1% of the activity with L-isoleucine) [Saito 2007]; L-methionine + 2-oxoglutarate -> 4-methylsulfanyl-2-oxobutanoate + L-glutamate (product: 2.9% of the activity with L-isoleucine) [Saito 2007]; L-phenylalanine + 2-oxoglutarate -> phenylpyruvate + L-glutamate (product: 0.9% of the activity with L-isoleucine) [Saito 2007]; L-valine + 2-oxoglutarate -> 3-methyl-2-oxobutanoate + L-glutamate [Saito 2007]; no or very weak activity is shown toward L-methionine, L-aspartate, L-phenylalanine, glycine and the D-enantiomers of leucine, isoleucine and valine [Saito 2007]; no substrate: L-asparagine, L-histidine, and L-lysine, D-isoleucine, D-leucine, D-valine, as well as both enantiomers of alanine, proline, and serine [Saito 2007]

Protein in Streptococcus mutans UA159: ilvE (Q8DTW7) [Ruan 2012]; studied in [Santiago 2012]
Substrates and products in Streptococcus mutans UA159: glycine + 2-oxoglutarate -> L-glutamic acid + glyoxylate [Ruan 2012]; L-isoleucine + 2-oxoglutarate <=> 3-methyl-2-oxopentanoic acid + L-glutamate [Ruan 2012]; L-leucine + 2-oxoglutarate <=> 4-methyl-2-oxopentanoic acid + L-glutamate [Ruan 2012]; L-tryptophan + 2-oxoglutarate -> L-glutamic acid + 3-indole-2-oxopropanoate [Ruan 2012]; L-valine + 2-oxoglutarate <=> 3-methyl-2-oxobutanoic acid + L-glutamate [Ruan 2012]; 2-oxoglutarate + L-isoleucine -> L-glutamate + 3-methyl-2-oxopentanoate [Santiago 2012]; 2-oxoglutarate + L-leucine -> L-glutamate + 4-methyl-2-oxopentanoate [Santiago 2012]; 2-oxoglutarate + L-valine -> L-glutamate + 3-methyl-2-oxobutanoate [Santiago 2012]

Protein in Vulcanisaeta moutnovskia 768-28: ilvE (F0QW25) [Bezsudnova 2017]; ilvE (F0QW25) (isolated from a hot spring in Kamchatka, Russia) [Stekhanova 2017]
Substrates and products in Vulcanisaeta moutnovskia 768-28: 2-oxo-3-indolylpropanoate + L-leucine <=> L-tryptophan + 4-methyl-2-oxovalerate [Bezsudnova 2017, Stekhanova 2017]; 2-oxobutyrate + L-leucine <=> 2-aminobutyrate + 4-methyl-2-oxovalerate [Bezsudnova 2017, Stekhanova 2017]; 3-methyl-2-oxopentanoate + L-leucine <=> L-isoleucine + 4-methyl-2-oxovalerate [Bezsudnova 2017, Stekhanova 2017]; 4-methyl-2-oxopentanoate + L-leucine <=> L-leucine + 4-methyl-2-oxovalerate [Bezsudnova 2017]; the substrate preference of 2-oxoacids is 2-oxobutyrate > 4-methyl-2-oxovalerate = indole-3-pyruvate (L-Trp) > 3-methyl-2-oxovalerate > pyruvate, and for amino acids it is L-Met > L-ornithine > L-Lys > L-Thr > L-Val > L-norVal > L-Ile > L-Leu > L-norLeu > L-Ala > L-Phe > L-Trp [Bezsudnova 2017]; 2-methylbenzylamine + 4-methyl-2-oxovalerate <=> acetophenone + L-leucine [Stekhanova 2017]; enzyme VMUT0738 displays broad and atypical substrate specificity. It shows absence of activity toward acidic substrates, high activity toward basic ones, and low but detectable activity toward the (R)-enantiomer of 2-methylbenzylamine. VMUT0738 shows specificity for typical BCAT substrates, L-branched-chain amino acids (BCAAs) and corresponding keto acids. The same or higher level of activity is observed in the overall reaction with aromatic amino acids, methionine, threonine and 2-aminobuturic acid. But activity with 2-oxoglutarate, which is a typical BCAT amino acceptor, is not detected at a concentration range from 0.5 to 20 mM. VMUT0738 is not active with both the corresponding amino acid Glu and another acidic amino acid (Asp). On the contrary, the specific activity of VMUT0738 with the basic amino acids ornithine, lysine and arginine is high. Enzyme VMUT0738 shows high stereospecificity for L-amino acids, no preference for BCAAs, exhibits unusual substrate specificity toward substrates with a basic side chain, and has no activity toward substrates with an acidic side chain [Stekhanova 2017]

Protein in Arabidopsis sp.: studied in [Diebold 2002]
Natural substrates and products in Arabidopsis sp.: L-isoleucine + 2-oxoglutarate <=> 3-methyl-2-oxopentanoate + L-glutamate [Diebold 2002]; L-leucine + 2-oxoglutarate <=> 4-methyl-2-oxopentanoate + L-glutamate (last step of the synthesis or initial step of the degradation of branched chain amino acids) [Diebold 2002]; L-valine + 2-oxoglutarate <=> 3-methyl-2-oxobutanoate + L-glutamate [Diebold 2002]
Substrates and products in Arabidopsis sp.: L-leucine + 2-oxoglutarate <=> 4-methyl-2-oxopentanoate + L-glutamate [Diebold 2002]
Localisation in Arabidopsis sp.: mitochondrion [Diebold 2002]; plastid [Diebold 2002]
Cloning in Arabidopsis sp.: cDNA of 6 BCAT genes cloned, transient expression in Nicotiana tabacum protoplasts, complementation analysis in Saccharomyces cerevisiae [Diebold 2002]

Protein in Enterococcus faecalis: studied in [Freiding 2012]
Substrates and products in Enterococcus faecalis: L-isoleucine + 2-oxoglutarate <=> 3-methyl-2-oxopentanoic acid + L-glutamate [Freiding 2012]; L-leucine + 2-oxoglutarate <=> 4-methyl-2-oxopentanoic acid + L-glutamate [Freiding 2012]; L-valine + 2-oxoglutarate <=> 3-methyl-2-oxobutanoic acid + L-glutamate [Freiding 2012]
Cloning in Enterococcus faecalis: expressed in Lactobacillus sakei TMW1.1322 [Freiding 2012]
Names used in Enterococcus faecalis: branched chain aminotransferase IlvE [Freiding 2012]; IlvE aminotransferase [Freiding 2012]

Protein in Methanococcus maripaludis: JJ, DSM 2067 [Xing 1991]
Natural substrates and products in Methanococcus maripaludis: L-isoleucine + 2-oxoglutarate <=> 3-methyl-2-oxopentanoate + L-glutamate [Xing 1991]; L-leucine + 2-oxoglutarate <=> 4-methyl-2-oxopentanoate + L-glutamate (biosynthesis of the branched-chain amino acids L-valine, L-isoleucine and L-leucine) [Xing 1991]; L-valine + 2-oxoglutarate <=> 3-methyl-2-oxobutanoate + L-glutamate [Xing 1991]
Substrates and products in Methanococcus maripaludis: L-leucine + 2-oxoglutarate <=> 4-methyl-2-oxopentanoate + L-glutamate [Xing 1991]
Purification in Methanococcus maripaludis: partial [Xing 1991]

Protein in Methanococcus voltae: PS, DSM 1537 [Xing 1991]
Natural substrates and products in Methanococcus voltae: L-isoleucine + 2-oxoglutarate <=> 3-methyl-2-oxopentanoate + L-glutamate [Xing 1991]; L-leucine + 2-oxoglutarate <=> 4-methyl-2-oxopentanoate + L-glutamate (biosynthesis of the branched-chain amino acids L-valine, L-isoleucine and L-leucine) [Xing 1991]; L-valine + 2-oxoglutarate <=> 3-methyl-2-oxobutanoate + L-glutamate [Xing 1991]
Substrates and products in Methanococcus voltae: L-leucine + 2-oxoglutarate <=> 4-methyl-2-oxopentanoate + L-glutamate [Xing 1991]
Purification in Methanococcus voltae: partial [Xing 1991]

Protein in Schizosaccharomyces pombe: eca39 (O14370) [Eden 1998]
Localisation in Schizosaccharomyces pombe: cytosol [Eden 1998]; mitochondrion [Eden 1998]
Molecular weight in Schizosaccharomyces pombe: 42500 Da (calculated from amino acid sequence) [Eden 1998]
Cloning in Schizosaccharomyces pombe: isolation of eca39/BCAT gene [Eden 1998]
Names used in Schizosaccharomyces pombe: BcaT [Eden 1998]

Protein in Lactococcus lactis LM0230: LM0230 [Atiles 2000]
Natural substrates and products in Lactococcus lactis LM0230: L-isoleucine + 2-oxoglutarate -> 3-methyl-2-oxopentanoate + L-glutamate [Atiles 2000]; L-leucine + 2-oxoglutarate <=> 4-methyl-2-oxopentanoate + L-glutamate [Atiles 2000]
Substrates and products in Lactococcus lactis LM0230: L-isoleucine + 2-oxoglutarate <=> 3-methyl-2-oxopentanoate + L-glutamate [Atiles 2000]; L-methionine + 2-oxoglutarate <=> 4-methylsulfanyl-2-oxobutanoate + L-glutamate [Atiles 2000]; L-phenylalanine + 2-oxoglutarate <=> phenylpyruvate + L-glutamate [Atiles 2000]

Protein in Enterobacter sp. TL3: studied in [Hong 2010]
Substrates and products in Enterobacter sp. TL3: 2-(3-hydroxy-1-adamantyl)-2-oxoethanoic acid + L-glutamate -> 3-hydroxyadamantylglycine + 2-oxoglutarate [Hong 2010]; 3-methyl-2-oxobutyric acid + L-glutamate -> L-valine + 2-oxoglutarate [Hong 2010]; 3-methyl-2-oxovaleric acid + L-glutamate -> L-isoleucine + 2-oxoglutarate [Hong 2010]; 4-methyl-2-oxovaleric acid + L-glutamate -> L-leucine + 2-oxoglutarate [Hong 2010]; trimethylpyruvate + L-glutamate -> L-tert-leucine + 2-oxoglutarate [Hong 2010]

Protein in Gluconobacter oxydans 621H: GOX0450 (Q5FTR3) [Bezsudnova 2017]
Substrates and products in Gluconobacter oxydans 621H: L-aspartate + 2-oxoglutarate <=> oxaloacetate + L-glutamate [Bezsudnova 2017]; L-leucine + 2-oxoglutarate <=> 4-methyl-2-oxopentanoate + L-glutamate (high activity) [Bezsudnova 2017]; L-methionine + 2-oxoglutarate <=> 4-methylsulfanyl-2-oxobutanoate + L-glutamate [Bezsudnova 2017]; L-phenylalanine + 2-oxoglutarate <=> phenylpyruvate + L-glutamate [Bezsudnova 2017]; the substrate preference of 2-oxoacids is specific for 2-oxoglutarate, and for amino acids it is L-Leu > L-Ile > L-Val > L-norLeu > L-norVal > L-Met > L-Phe > L-Asp > L-Trp [Bezsudnova 2017]

Protein in Helicobacter pylori 26695 / Helicobacter pylori ATCC 700392: ilvE (O26004) [Bezsudnova 2017]
Substrates and products in Helicobacter pylori 26695 / Helicobacter pylori ATCC 700392: L-aspartate + 2-oxoglutarate <=> oxaloacetate + L-glutamate [Bezsudnova 2017]; L-leucine + 2-oxoglutarate <=> 4-methyl-2-oxopentanoate + L-glutamate [Bezsudnova 2017]; L-methionine + 2-oxoglutarate <=> 4-methylsulfanyl-2-oxobutanoate + L-glutamate [Bezsudnova 2017]; L-phenylalanine + 2-oxoglutarate <=> phenylpyruvate + L-glutamate [Bezsudnova 2017]; the substrate preference of 2-oxoacids is specific for 2-oxoglutarate, and for amino acids it is L-Ile > L-Leu > L-Val > L-Met = L-Asp = L-Phe > L-Gly [Bezsudnova 2017]

Protein in Methanococcus aeolicus ATCC BAA-1280 / Methanococcus aeolicus DSM 17508 / Methanococcus aeolicus Nankai-3 / Methanococcus aeolicus OCM 812: ilvE (A6UWA0) [Bezsudnova 2017]
Substrates and products in Methanococcus aeolicus ATCC BAA-1280 / Methanococcus aeolicus DSM 17508 / Methanococcus aeolicus Nankai-3 / Methanococcus aeolicus OCM 812: L-isoleucine + 2-oxoglutarate <=> 3-methyl-2-oxopentanoate + L-glutamate (high activity) [Bezsudnova 2017]; L-leucine + 2-oxoglutarate <=> 4-methyl-2-oxopentanoate + L-glutamate (highly preferred substrates) [Bezsudnova 2017]; L-phenylalanine + 2-oxoglutarate <=> phenylpyruvate + L-glutamate [Bezsudnova 2017]; L-valine + 2-oxoglutarate <=> 3-methyl-2-oxobutanoate + L-glutamate [Bezsudnova 2017]; the substrate preference of 2-oxoacids is specific for 2-oxoglutarate, and for amino acids it is L-Leu = L-Val > L-Ile > L-Tyr > L-Trp > L-Phe [Bezsudnova 2017]

Protein in Pseudomonas aeruginosa 1C / Pseudomonas aeruginosa ATCC 15692 / Pseudomonas aeruginosa CIP 104116 / Pseudomonas aeruginosa DSM 22644 / Pseudomonas aeruginosa JCM 14847 / Pseudomonas aeruginosa LMG 12228 / Pseudomonas aeruginosa PRS 101: ilvE (O86428) [Bezsudnova 2017]
Substrates and products in Pseudomonas aeruginosa 1C / Pseudomonas aeruginosa ATCC 15692 / Pseudomonas aeruginosa CIP 104116 / Pseudomonas aeruginosa DSM 22644 / Pseudomonas aeruginosa JCM 14847 / Pseudomonas aeruginosa LMG 12228 / Pseudomonas aeruginosa PRS 101: L-isoleucine + 2-oxoglutarate <=> 3-methyl-2-oxopentanoate + L-glutamate [Bezsudnova 2017]; L-leucine + 2-oxoglutarate <=> 4-methyl-2-oxopentanoate + L-glutamate (high activity) [Bezsudnova 2017]; L-methionine + 2-oxoglutarate <=> 4-methylsulfanyl-2-oxobutanoate + L-glutamate [Bezsudnova 2017]; L-phenylalanine + 2-oxoglutarate <=> phenylpyruvate + L-glutamate [Bezsudnova 2017]; the substrate preference of 2-oxoacids is specific for 2-oxoglutarate, and for amino acids it is L-Leu > L-Ile > L-Val > L-norVal > L-Met > L-Phe. No activity with L-alanine, L-aspartate, L-glycine, L-serine, L-threonine, L-tryptophan, and L-tyrosine [Bezsudnova 2017]

Protein in Haliangium ochraceum DSM 14365 / Haliangium ochraceum JCM 11303 / Haliangium ochraceum SMP-2: ilvE (D0LR31) [Zeifman 2019]
Natural substrates and products in Haliangium ochraceum DSM 14365 / Haliangium ochraceum JCM 11303 / Haliangium ochraceum SMP-2: L-isoleucine + 2-oxoglutarate <=> 3-methyl-2-oxopentanoate + L-glutamate [Zeifman 2019]; L-leucine + 2-oxoglutarate <=> 4-methyl-2-oxopentanoate + L-glutamate [Zeifman 2019]
Substrates and products in Haliangium ochraceum DSM 14365 / Haliangium ochraceum JCM 11303 / Haliangium ochraceum SMP-2: L-alanine + 2-oxoglutarate <=> pyruvate + L-glutamate (reaction of branched-chain amino acid transaminase, EC 2.6.1.42) [Zeifman 2019]; L-leucine + 2-oxoglutarate <=> 4-methyl-2-oxopentanoate + L-glutamate (reaction of branched-chain amino acid transaminase, EC 2.6.1.42) [Zeifman 2019]; the bifunctional transaminase from myxobacterium Haliangium ochraceum, encoded by gene Hoch3033, is active towards keto analogues of branched-chain amino acids (specific substrates for BCATs, EC 2.6.1.42) and (R)-alpha-methylbenzylamine (specific substrate for (R)-amine:pyruvate transaminases, EC 2.6.1.B21). The enzyme shows no activity with (S)-2-methylbenzylamine, 2-amino-5-methylhexane, 1-methyl-3-phenyl-propylamine, (R)-2-aminohexane, D-alanine, L-beta-leucine, and beta-alanine [Zeifman 2019]

Protein in Synechocystis sp.: ilvE (P54691) (bifunctional branched-chain aminotransferase and aspartate:prephenate aminotransferase, EC 2.6.1.79) [Graindorge 2014]
Substrates and products in Synechocystis sp.: 4-methyl-2-oxopentanoate + L-glutamate -> L-leucine + 2-oxoglutarate [Graindorge 2014]
KM in Synechocystis sp.: 0.045 mM for 4-methyl-2-oxopentanoate (pH 8.0, 30°C) [Graindorge 2014]
kcat in Synechocystis sp.: 70 s-1 for 4-methyl-2-oxopentanoate (pH 8.0, 30°C) [Graindorge 2014]
Names used in Synechocystis sp.: IlvE [Graindorge 2014]

Protein in Saccharomyces cerevisiae ATCC 204508: BAT1 (P38891) [Koonthongkaew 2020]; BAT1 (P38891), BAT2 (P47176) [Antunes 2019, Hammer 2017]
Natural substrates and products in Saccharomyces cerevisiae ATCC 204508: L-isoleucine + 2-oxoglutarate <=> 3-methyl-2-oxopentanoate + L-glutamate [Koonthongkaew 2020]; L-leucine + 2-oxoglutarate <=> 4-methyl-2-oxopentanoate + L-glutamate [Koonthongkaew 2020, Antunes 2019]; L-valine + 2-oxoglutarate <=> 3-methyl-2-oxobutanoate + L-glutamate [Koonthongkaew 2020, Hammer 2017]

Protein in Evansella cellulosilytica ATCC 21833 / Evansella cellulosilytica DSM 2522 / Evansella cellulosilytica FERM P-1141 / Evansella cellulosilytica JCM 9156 / Evansella cellulosilytica N-4: ilvE (E6TUA8) [Kim 2018]
Substrates and products in Evansella cellulosilytica ATCC 21833 / Evansella cellulosilytica DSM 2522 / Evansella cellulosilytica FERM P-1141 / Evansella cellulosilytica JCM 9156 / Evansella cellulosilytica N-4: (R)-alpha-methylbenzylamine + 2-oxoglutarate <=> acetophenone + D-glutamate (very low activity, reaction of (R)-selective omega-aminotransferase, EC 2.6.1.) [Kim 2018]; (R)-alpha-methylbenzylamine + pyruvate <=> acetophenone + D-alanine (the enzyme prefers pyruvate as the amino acceptor with (R)-alpha-methylbenzylamine, reaction of (R)-selective omega-aminotransferase, EC 2.6.1.) [Kim 2018]; L-leucine + 2-oxoglutarate <=> 4-methyl-2-oxopentanoate + L-glutamate [Kim 2018]; besides R-omegaAT activity, the enzyme R-omegaAT_Bcel also possesses BCAT (EC 2.6.1.42) activity. The enzyme shows no activity with (S)-alpha-methylbenzylamine. Enzyme R-omegaAT_Bcel shows low R-omegaAT activity. The enzyme does not show any D-alanine aminotransferase (DAT, EC 2.6.1.21) activity [Kim 2018]

Protein in Methanococcus vannielii ATCC 35089 / Methanococcus vannielii DSM 1224 / Methanococcus vannielii JCM 13029 / Methanococcus vannielii OCM 148 / Methanococcus vannielii SB: ilvE (A6UP94) [Bezsudnova 2018]
Natural substrates and products in Methanococcus vannielii ATCC 35089 / Methanococcus vannielii DSM 1224 / Methanococcus vannielii JCM 13029 / Methanococcus vannielii OCM 148 / Methanococcus vannielii SB: L-leucine + 2-oxoglutarate <=> 4-methyl-2-oxopentanoate + L-glutamate [Bezsudnova 2018]
Substrates and products in Methanococcus vannielii ATCC 35089 / Methanococcus vannielii DSM 1224 / Methanococcus vannielii JCM 13029 / Methanococcus vannielii OCM 148 / Methanococcus vannielii SB: (R)-1-phenylethylamine + 2-oxoglutarate <=> acetophenone + L-glutamate [Bezsudnova 2018]; (R)-1-phenylethylamine + pyruvate <=> acetophenone + L-alanine ((R)-PEA) [Bezsudnova 2018]; substrate specificity, overview. The enzyme is active with (S)-amine substrates, but also with (R)-amines to a lower extent. No activity with beta-Ala and D-Ala. The enzyme is active towards (R)-PEA and not active towards (S)-PEA. Reaction mechanisms [Bezsudnova 2018]

Protein in Thermobaculum terrenum YNP1: ilvE (D1CCW1) [Bezsudnova 2018]
Natural substrates and products in Thermobaculum terrenum YNP1: L-leucine + 2-oxoglutarate <=> 4-methyl-2-oxopentanoate + L-glutamate [Bezsudnova 2018]
Substrates and products in Thermobaculum terrenum YNP1: (R)-1-phenylethylamine + 2-oxoglutarate <=> acetophenone + L-glutamate [Bezsudnova 2018]; (R)-1-phenylethylamine + pyruvate <=> acetophenone + L-alanine ((R)-PEA) [Bezsudnova 2018]; substrate specificity, overview. The enzyme is active with (S)-amine substrates, but also with (R)-amines to a lower extent. No activity with beta-Ala and D-Ala. The enzyme is active towards (R)-PEA and not active towards (S)-PEA. Reaction mechanisms [Bezsudnova 2018]

References:
[Xing 1991] Xing, R.; Whitman, W.B. Characterization of enzymes of the branched-chain amino acid biosynthetic pathway in Methanococcus spp (1991), J. Bacteriol., 173, 2086-2092.
[Lipscomb 1974] Lipscomb, E.L.; Horton, H.R.; Armstrong, F.B. Molecular weight, subunit structure, and amino acid composition of the branched chain amino acid aminotransferase of Salmonella typhimurium (1974), Biochemistry, 13, 2071-2077.
[Wakita 1975] Wakita, M.; Hoshino, S. A branched-chain amino acid aminotransferase from the rumen ciliate genus Entodinium (1975), J. Protozool., 22, 281-285.
[Bode 1988] Bode, R.; Birnbaum, D. Purification and properties of two branched-chain amino acid aminotransferases from the yeast Candida maltosa (1988), Biochem. Physiol. Pflanz., 183, 417-424.
[Inoue 1988] Inoue, K.; Kuramitsu, S.; Aki, K.; Watanabe, Y.; Takagi, T.; Nishigai, M.; Ikai, A.; Kagamiyama, H. Branched-chain amino acid aminotransferase of Escherichia coli: overproduction and properties (1988), J. Biochem., 104, 777-784.
[Feild 1989] Feild, M.J.; Nguyen, D.C.; Armstrong, F.B. Amino acid sequence of Salmonella typhimurium branched-chain amino acid aminotransferase (1989), Biochemistry, 28, 5306-5310.
[Eden 1998] Eden, A.; Benvenisty, N. Characterization of a branched-chain amino-acid aminotransferase from Schizosaccharomyces pombe (1998), Yeast, 14, 189-194.
[Atiles 2000] Atiles, M.W.; Dudley, E.G.; Steele, J.L. Gene cloning, sequencing, and inactivation of the branched-chain aminotransferase of Lactococcus lactis LM0230 (2000), Appl. Environ. Microbiol., 66, 2325-2329.
[Kagamiyama 2000] Kagamiyama, H.; Hayashi, H. Branched-chain amino-acid aminotransferase of Escherichia coli (2000), Methods Enzymol., 324, 103-113.
[Diebold 2002] Diebold, R.; Schuster, J.; Daeschner, K.; Binder, S. The branched-chain amino acid transaminase gene family in Arabidopsis encodes plastid and mitochondrial proteins (2002), Plant Physiol., 129, 540-550.
[Saito 2007] Saito, M.; Nishimura, K.; Wakabayashi, S.; Kurihara, T.; Nagata, Y. Purification of branched-chain amino acid aminotransferase from Helicobacter pylori NCTC 11637 (2007), Amino Acids, 33, 445-449.
[Gao 2009] Gao, F.; Wang, C.; Wei, C.; Li, Y. A branched-chain aminotransferase may regulate hormone levels by affecting KNOX genes in plants (2009), Planta, 230, 611-623.
[Castell 2010] Castell, A.; Mille, C.; Unge, T. Structural analysis of mycobacterial branched-chain aminotransferase: implications for inhibitor design (2010), Acta Crystallogr. Sect. D, 66, 549-557.
[Ruan 2012] Ruan, J.; Hu, J.; Yin, A.; Wu, W.; Cong, X.; Feng, X.; Li, S. Structure of the branched-chain aminotransferase from Streptococcus mutans (2012), Acta Crystallogr. Sect. D, 68, 996-1002.
[Freiding 2012] Freiding, S.; Ehrmann, M.A.; Vogel, R.F. Comparison of different IlvE aminotransferases in Lactobacillus sakei and investigation of their contribution to aroma formation from branched chain amino acids (2012), Food Microbiol., 29, 205-214.
[Santiago 2012] Santiago, B.; MacGilvray, M.; Faustoferri, R.C.; Quivey, R.G. The branched-chain amino acid aminotransferase encoded by ilvE is involved in acid tolerance in Streptococcus mutans (2012), J. Bacteriol., 194, 2010-2019.
[Hong 2010] Hong, E.; Cha, M.; Yun, H.; Kim, B. Asymmetric synthesis of L-tert-leucine and L-3-hydroxyadamantylglycine using branched chain aminotransferase (2010), J. Mol. Catal. B, 66, 228-233.
[Graindorge 2014] Graindorge, M.; Giustini, C.; Kraut, A.; Moyet, L.; Curien, G.; Matringe, M. Three different classes of aminotransferases evolved prephenate aminotransferase functionality in arogenate-competent microorganisms (2014), J. Biol. Chem., 289, 3198-3208.
[Koonthongkaew 2020] Koonthongkaew, J.; Toyokawa, Y.; Ohashi, M.; Large, C.R.L.; Dunham, M.J.; Takagi, H. Effect of the Ala234Asp replacement in mitochondrial branched-chain amino acid aminotransferase on the production of BCAAs and fusel alcohols in yeast (2020), Appl. Microbiol. Biotechnol., 104, 7915-7925 .
[Bezsudnova 2017] Bezsudnova, E.Y.; Boyko, K.M.; Popov, V.O. Properties of bacterial and archaeal branched-chain amino acid aminotransferases (2017), Biochemistry (Moscow), 82, 1572-1591 .
[Amorim Franco 2016] Amorim Franco, T.M.; Hegde, S.; Blanchard, J.S. Chemical mechanism of the branched-chain aminotransferase IlvE from Mycobacterium tuberculosis (2016), Biochemistry, 55, 6295-6303 .
[Zeifman 2019] Zeifman, Y.S.; Boyko, K.M.; Nikolaeva, A.Y.; Timofeev, V.I.; Rakitina, T.V.; Popov, V.O.; Bezsudnova, E.Y. Functional characterization of PLP fold type IV transaminase with a mixed type of activity from Haliangium ochraceum (2019), Biochim. Biophys. Acta, 1867, 575-585 .
[Kim 2018] Kim, E.M.; Park, J.H.; Kim, B.G.; Seo, J.H. Identification of (R)-selective omega-aminotransferases by exploring evolutionary sequence space (2018), Enzyme Microb. Technol., 110, 46-52 .
[Stekhanova 2017] Stekhanova, T.N.; Rakitin, A.L.; Mardanov, A.V.; Bezsudnova, E.Y.; Popov, V.O. A novel highly thermostable branched-chain amino acid aminotransferase from the crenarchaeon Vulcanisaeta moutnovskia (2017), Enzyme Microb. Technol., 96, 127-134 .
[Bezsudnova 2018] Bezsudnova, E.Y.; Dibrova, D.V.; Nikolaeva, A.Y.; Rakitina, T.V.; Popov, V.O. Identification of branched-chain amino acid aminotransferases active towards (R)-(+)-1-phenylethylamine among PLP fold type IV transaminases (2018), J. Biotechnol., 271, 26-28 .
[Antunes 2019] Antunes, D.; Chowdhury, A.; Aich, A.; Saladi, S.; Harpaz, N.; Stahl, M.; Schuldiner, M.; Herrmann, J.M.; Rehling, P.; Rapaport, D. Overexpression of branched-chain amino acid aminotransferases rescues the growth defects of cells lacking the Barth syndrome-related gene TAZ1 (2019), J. Mol. Med., 97, 269-279 .
[Hammer 2017] Hammer, S.K.; Avalos, J.L. Uncovering the role of branched-chain amino acid transaminases in Saccharomyces cerevisiae isobutanol biosynthesis (2017), Metab. Eng., 44, 302-312 .